Organism: Hydrogenobaculum sp. (strain Y04AAS1)

Sub-pathway: L-isoleucine from 2-oxobutanoate
Step 2 of 4: Ketol-acid reductoisomerase (NAD(P)(+)), gene ilvC (HY04AAS1_0065), UniProt B4U6I9, EC 1.1.1.383
  (2R)-2,3-dihydroxy-3-methylbutanoate + NAD(+) = (2S)-2-acetolactate + NADH + H(+) [RHEA:30627] PMID:25172159
  (2R)-2,3-dihydroxy-3-methylbutanoate + NADP(+) = (2S)-2-acetolactate + NADPH + H(+) [RHEA:22068] PMID:25172159
  Cofactors: Mg(2+)
  Evidence for the pathway: by sequence model
Step 3 of 4: Dihydroxy-acid dehydratase, gene ilvD (HY04AAS1_0217), UniProt B4U6Z8, EC 4.2.1.9
  (2R)-2,3-dihydroxy-3-methylbutanoate => 3-methyl-2-oxobutanoate + H2O [RHEA:24809]
  (2R,3R)-2,3-dihydroxy-3-methylpentanoate => (S)-3-methyl-2-oxopentanoate + H2O [RHEA:27694]
  Cofactors: [2Fe-2S] cluster, Mg(2+)
  Function: Functions in the biosynthesis of branched-chain amino acids. Catalyzes the dehydration of (2R,3R)-2,3-dihydroxy-3-methylpentanoate (2,3-dihydroxy-3-methylvalerate) into 2-oxo-3-methylpentanoate (2-oxo-3-methylvalerate) and of (2R)-2,3-dihydroxy-3-methylbutanoate (2,3-dihydroxyisovalerate) into 2-oxo-3-methylbutanoate (2-oxoisovalerate), the penultimate precursor to L-isoleucine and L-valine, respectively.
  Evidence for the pathway: by sequence model

Pathway: L-isoleucine biosynthesis (amino-acid biosynthesis) in Hydrogenobaculum sp. (strain Y04AAS1).
